Organism: Mycobacterium tuberculosis (strain ATCC 25618 / H37Rv)

Sub-pathway: L-threonine from L-aspartate
Step 1 of 5: Aspartokinase, gene ask (Rv3709c), UniProt P9WPX3, EC 2.7.2.4
  L-aspartate + ATP = 4-phospho-L-aspartate + ADP [RHEA:23776]
  Regulation: Feedback inhibition by threonine.
  Function: Catalyzes the phosphorylation of the beta-carboxyl group of aspartic acid with ATP to yield 4-phospho-L-aspartate, which is involved in the branched biosynthetic pathway leading to the biosynthesis of amino acids lysine, threonine, isoleucine and methionine.
Step 2 of 5: Aspartate-semialdehyde dehydrogenase, gene asd (Rv3708c), UniProt P9WNX5, EC 1.2.1.11
  L-aspartate 4-semialdehyde + phosphate + NADP(+) = 4-phospho-L-aspartate + NADPH + H(+) [RHEA:24284] PMID:15752328, PMID:18323599
Step 3 of 5: Homoserine dehydrogenase, gene hom (Rv1294), UniProt P9WPX1, EC 1.1.1.3
  L-aspartate 4-semialdehyde + NADPH + H(+) => L-homoserine + NADP(+) [RHEA:15761]
  L-aspartate 4-semialdehyde + NADH + H(+) => L-homoserine + NAD(+) [RHEA:15757]
  Cofactors: a metal cation
  Evidence for the pathway: by similarity
Step 4 of 5: Homoserine kinase, gene thrB (Rv1296), UniProt P9WKE7, EC 2.7.1.39
  L-homoserine + ATP = O-phospho-L-homoserine + ADP + H(+) [RHEA:13985]
  Location: Cytoplasm
  Function: Catalyzes the ATP-dependent phosphorylation of L-homoserine to L-homoserine phosphate.
  Evidence for the pathway: by sequence model
Step 5 of 5: Threonine synthase, gene thrC (Rv1295), UniProt P9WG59, EC 4.2.3.1
  O-phospho-L-homoserine + H2O = L-threonine + phosphate [RHEA:10840] PMID:18621388
  Cofactors: pyridoxal 5'-phosphate
  Regulation: Activity is not influenced by the addition of S-adenosylmethionine, the allosteric activator of TS from Arabidopsis thaliana.

Pathway: L-threonine biosynthesis (amino-acid biosynthesis) in Mycobacterium tuberculosis (strain ATCC 25618 / H37Rv).
